Organism: Tolumonas auensis (strain DSM 9187 / NBRC 110442 / TA 4)

Member: Cysteine desulfurase IscS, gene iscS (Tola_2019), UniProt C4L7K2, EC 2.8.1.7
  (sulfur carrier)-H + L-cysteine = (sulfur carrier)-SH + L-alanine [RHEA:43892]
  Cofactors: pyridoxal 5'-phosphate
  Location: Cytoplasm
  Function: Master enzyme that delivers sulfur to a number of partners involved in Fe-S cluster assembly, tRNA modification or cofactor biosynthesis. Catalyzes the removal of elemental sulfur atoms from cysteine to produce alanine. Functions as a sulfur delivery protein for Fe-S cluster synthesis onto IscU, an Fe-S scaffold assembly protein, as well as other S acceptor proteins.
  Evidence for the pathway: by sequence model

Pathway: iron-sulfur cluster biosynthesis (cofactor biosynthesis) in Tolumonas auensis (strain DSM 9187 / NBRC 110442 / TA 4).
